Organism: Saccharomyces cerevisiae S288C
Assembly: Heterononamer

Components:
LSM2 (LSM complex subunit LSM2, UniProt P38203), 1 copy
LSM4 (LSM complex subunit LSM4, UniProt P40070), 1 copy
LSM5 (LSM complex subunit LSM5, UniProt P40089), 1 copy
LSM8 (LSM2-LSM8 complex subunit LSM8, UniProt P47093), 1 copy
PRP24 (U4/U6 snRNA-associated-splicing factor PRP24, UniProt P49960), 1 copy
LSM7 (LSM complex subunit LSM7, UniProt P53905), 1 copy
LSM3 (LSM complex subunit LSM3, UniProt P57743), 1 copy
LSM6 (LSM complex subunit LSM6, UniProt Q06406), 1 copy
RNA URS00006184A9_559292, 1 copy

PDB structures: 4M77, 4M78, 4C92, 4M7D, 6ASO
Evidence: physical interaction evidence used in manual assertion (ECO:0000353); wwpdb:5VSU
References: PMID 22762203, PMID 19941820, PMID 11804584, PMID 29717126

Complex: U6 small nuclear ribonucleoprotein complex
Complex Portal accession: CPX-24
Also called: U6 snRNP complex

Non-coding RNA containing complex that is involved in mRNA splicing. Instead of the Sm ring found in the other spliceosomal snRNPs, it contains an Sm-like ring. The spliceosome is a highly dynamic structure, assembled by sequential binding and release of the small nuclear RNAs and protein factors which removes intronic sequence from pre-mRNA. U6 is part of the activated spliceosome and is involved in the first transestherification step of splicing. After splicing is complete, the spliceosome disassembles and free U6 snRNP forms. It then reassociates with U4 (CPX-31) to form U4/U6 snRNP (CPX-32).

Properties: The LSM2-8 heteroheptameric ring of U6 snRNP specifically recognizes the 3' end of U6 RNA, with a preference for binding RNA that has been post-transcriptionally modified by the 3′'exoribonuclease USB1, to leave a 3' terminal phosphate on U6. The U6 snRNA is associated with LSM2-8 along the ring’s interior central cavity and proximal face and does not contact the distal face of LSM2-8. The core region of the U6 snRNP retains a unique 'interlocked rings' topology with interaction between an occluded part of the RRM core of PRP24 and LSM2, as well as contact between the conserved C-terminus (or 'SNFFL box') of PRP24 and LSM5 and LSM7. Together, these interactions position the LSM2-8 ring in close proximity to PRP24's electropositive groove, which is known to be involved in U4 and U6 snRNAs annealing.

Gene Ontology: mRNA splicing, via spliceosome (GO:0000398); U6 snRNP (GO:0005688); spliceosomal complex (GO:0005681); nucleus (GO:0005634)